Type: protein
Organism: Homo sapiens

Curated causal relations that act on it:
UBE2D2 (Ubiquitin-conjugating enzyme E2 D2) up-regulates the activity of [this protein] by binding.
  Evidence (PMID 18656448; Homo sapiens, HEK-293 cell): It was found that [this protein] underwent self-ubiquitylation in vitro in combination with the E2 enzyme UbcH5B and the ubiquitylation was dependent on its RING finger domain. Further evidences showed that [this protein] could also be self-ubiquitylated in vivo. Importantly, [this protein] was conjugated with poly-ubiquitin chains and stabilized by the proteasome inhibitor in 293T cells, suggesting that [this protein] targeted itself for proteasomal degradation through the poly-ubiquitylation. We also found that [this protein] was located in the nucleus, indicating that [this protein] might function as a nuclear E3 ubiquitin ligase.

Ub:E2 (complex: E2 conjugating enzyme, Ubiquitin) up-regulates the activity of [this protein] by ubiquitination.
  Evidence (PMID 34199813; Homo sapiens): The ubiquitination process is mediated sequentially by three classes of enzymes consisting of a Ub-activating enzyme E1, a Ub-conjugating enzyme E2, and a Ub ligase E3. Ub is first activated by E1 in an adenosine 5′-triphosphate (ATP)-dependent manner t

[this protein] ([this protein]) destabilizes [this protein] by polyubiquitination.
  Evidence (PMID 18656448; Homo sapiens, HEK-293 cell): Importantly, [this protein] was conjugated with poly-ubiquitin chains and stabilized by the proteasome inhibitor in 293T cells, suggesting that [this protein] targeted itself for proteasomal degradation through the poly-ubiquitylation. We also found that [this protein] was located in the nucleus, indicating that [this protein] might function as a nuclear E3 ubiquitin ligase.

Regulated entity: TRIM22
Identifier: Q8IYM9
Protein name: E3 ubiquitin-protein ligase TRIM22